MYC transcriptionally upregulates the glutamine metabolism pathway
Inhibition of the MYC-regulated glutaminase metabolic axis is an effective synthetic lethal approach for treating chemoresistant cancers. Yao-An Shen, et al. Cancer Res. ;80(20):4514-4526. PMC7572606, F1

(A) Analysis of MYC ChIP-seq data identifies the highly enriched MYC consensus binding motif as CACGTG. DNA sequences of 200 bp flanking each MYC ChIP-seq peak were extracted from ChIP-seq data of OVCAR3 and MCF7 cells. (B) Relative mRNA expression of MYC and MYC target genes in OVCAR3 following MYC knockdown using two independent siRNAs. Transcription levels of each gene were quantified by RT-qPCR, and data were normalized to a reference gene, APP. Relative expression was further normalized to data obtained from scramble control RNA-treated cells. *p < 0.05; **p < 0.01; ***p < 0.001; n=3, Student’s t-test. (C) Schema showing MYC-regulated enzymes that are involved in metabolic pathways. TCA cycle - tricarboxylic acid cycle; OAA - oxaloacetate; GSH - glutathione; UMP - Uridine monophosphate; CTP - cytidine triphosphate; AICAR – aminoimidazole carboxamide ribotide, IMP - Inosine 5'-monophosphate, XMP - xanthine monophosphate; dGTP - Deoxyguanosine triphosphate. (D) Ingenuity® Pathway Analysis performed on MYC target genes identified by overlaying genes differentially expressed in MYC knockdown cells with genes whose promoters and regulatory regions were bound by MYC. Plots show the top three upstream network hubs and molecules in each network. Molecules indicated in green and red correspond to downregulated and upregulated genes following MYC knockdown, respectively. (E) Analysis of IPA data of canonical pathways showing enrichment of MYC target genes. The x-axis represents the negative log p value. Only the top 10 pathways with the most significant negative values are shown. Blue, red, and gray bars indicate pathway down-, up- or un-regulated in response to MYC knockdown.

Candidate Homo sapiens genes, from OCR of the figure and alias matching: RIPK1, MYC, UBD, GSR, SAE1, MYD88, SUMO3, PIAS3, IDH2, LAMP3, FBL, NFKBIA, STAT2, PLAUR, OAS3, PARP12, ZC3HAV1, ADAR, MVP, CSDE1, ACACA, SP1, HK2, TSKU, NOP56, SMARCC1, ELK1, UBA2, TFF1, ATF1, TXNIP, CAD, PSME2, HLA-E, BTN3A3, SAMHD1, TRIM25, BST2, KRT17, OGFR, MTOR, ELF4, ATIC, RRM2, SLC25A10, SLC25A11, GLS, SHMT2, PAICS, NME1, ADSL, PFAS, SLC25A39
Candidate Mus musculus genes, from OCR of the figure and alias matching: Ripk1, Myc, Dob2, Ubd, Gsr, Sae1, Myd88, Sumo3, Pias3, Idh2, Lamp3, Fbl, Nfkbia, Stat2, Plaur, Oas3, Parp12, gp, Zc3hav1, Adar, Mvp, Fos, Csde1, Acaca, Sp1, Hk2, Tsku, Nop56, Smarcc1, Elk1, Uba2, Tff1, Atf1, Txnip, Cad, Psme2, Samhd1, Trim25, Bst2, Krt17, Ogfr, Mtor, Elf4, Atic, Rrm2, Slc25a10, Slc25a11, Gls, Shmt2, Paics, Nme1, Adsl, oh, Pfas, Slc25a39
